# (1R,10aS)-1,4,10,10a-Tetrahydrophenazine-1,6-dicarboxylate
KEGG compound C21409

Properties:
  Formula: C14H12N2O4
  Exact mass: 272.0797
  Mol weight: 272.26

Reactions:
  (1R,6R)-1,4,5,5a,6,9-Hexahydrophenazine-1,6-dicarboxylate + Oxygen <=> (1R,10aS)-1,4,10,10a-Tetrahydrophenazine-1,6-dicarboxylate + Hydrogen peroxide (R11489, EC 1.10.3.16)
  (1R,10aS)-1,4,10,10a-Tetrahydrophenazine-1,6-dicarboxylate + Oxygen <=> (5aS)-5,5a-Dihydrophenazine-1,6-dicarboxylate + Hydrogen peroxide (R11490, EC 1.10.3.16)

Pathways:
  Phenazine biosynthesis (map00405)
  Biosynthesis of secondary metabolites (map01110)

Cross-references:
  PubChem: 328082952
